L-tryptophan biosynthesis in Rhodococcus jostii (strain RHA1)

Class: Amino-acid biosynthesis

Sub-pathway: L-tryptophan from chorismate
Step 2 of 5: Anthranilate phosphoribosyltransferase, gene trpD (RHA1_ro01128), UniProt Q0SHN1, EC 2.4.2.18
  N-(5-phospho-beta-D-ribosyl)anthranilate + diphosphate = 5-phospho-alpha-D-ribose 1-diphosphate + anthranilate [RHEA:11768]
  Cofactors: Mg(2+)
  Function: Catalyzes the transfer of the phosphoribosyl group of 5-phosphorylribose-1-pyrophosphate (PRPP) to anthranilate to yield N-(5'-phosphoribosyl)-anthranilate (PRA).
  Evidence for the pathway: by sequence model
Step 4 of 5: Indole-3-glycerol phosphate synthase, gene trpC (RHA1_ro01014), UniProt Q0SHZ5, EC 4.1.1.48
  1-(2-carboxyphenylamino)-1-deoxy-D-ribulose 5-phosphate + H(+) = (1S,2R)-1-C-(indol-3-yl)glycerol 3-phosphate + CO2 + H2O [RHEA:23476]
  Evidence for the pathway: by sequence model
